D-ribose 5-phosphate + H2O = D-ribose + phosphate
Rhea reaction RHEA:29471

Participants:
- D-ribose 5-phosphate [D-ribofuranose 5-phosphate(2−)]: CHEBI:78346; formula C5H9O8P, charge -2; SMILES O=P([O-])([O-])OC[C@H]1OC(O)[C@H](O)[C@@H]1O
- H2O [water]: CHEBI:15377; formula H2O, charge 0; SMILES O
- D-ribose [D-ribofuranose]: CHEBI:47013; formula C5H10O5, charge 0; SMILES OC[C@H]1OC(O)[C@H](O)[C@@H]1O
- phosphate [hydrogenphosphate]: CHEBI:43474; formula HO4P, charge -2; SMILES O=P([O-])([O-])O
Reaction SMILES (left to right): O=P([O-])([O-])OC[C@H]1OC(O)[C@H](O)[C@@H]1O.[H]O[H]>>OC[C@H]1OC(O)[C@H](O)[C@@H]1O.O=P([O-])([O-])O
Status: approved, chemically balanced.

Enzymes curated in Swiss-Prot (1 proteins, 1 organisms):
- Arabidopsis thaliana (Mouse-ear cress): SGPP, 2-deoxyglucose-6-phosphatase (Q9ZVJ5; physiological direction left-to-right; experimental; PMID:23179445)

Literature: PMID:9011040, PMID:16990279
